Regulated operon: yxiD-yxxD-yxxE
Organism: Bacillus subtilis 168
Source: DBTBS 4.1

Genes
Genes Synonyms Direction Genome position Function COG ID
yxiD
- 4036784..4038493 COG5444S
yxxD
- 4036344..4036787

 
yxxE
- 4035990..4036298

 

Operon evidence: Genome analysis
Reference: Le Coq D, et al. (1995), Yoshida K, et al. (2000)
Comments: yxiD and yxxD overlap. Northern blotting by Yoshida et al. showed one 1 kb transcript in the yxiD-yxxD region and one 700 bp transcript for yxxE. Both of these transcripts are too long to infer that these genes are transcribed monocistronically, but too short to cover a yxiD-yxxD-yxxE operon.

Promoters

No Data

Terminator

Terminator sequence Absolute position Position from stop codon Free energy [kcal/mol] Downstream of
CATAACCTTGATTGGAAAAAATGCCTTTCAAGGTTTTTAATTACAATA
     >>>>>>>>>>        <<<<<<<<<<
4035952..4035979
11..38
-12.3
yxxE
